KPNA1 (Homo sapiens): relations recorded in PhosphoSitePlus

KPNA1 has its phosphorylation controlled by CHEK1 [PMID 21851590, 27251275].